Organism: Bacillus anthracis (strain A0248)

Member: S-adenosylmethionine:tRNA ribosyltransferase-isomerase, gene queA (BAA_4665), UniProt C3P9A5, EC 2.4.99.17
  7-aminomethyl-7-carbaguanosine(34) in tRNA + S-adenosyl-L-methionine = epoxyqueuosine(34) in tRNA + adenine + L-methionine + 2 H(+) [RHEA:32155]
  Location: Cytoplasm
  Evidence for the pathway: by sequence model
Member: NADPH-dependent 7-cyano-7-deazaguanine reductase, gene queF (BAA_1430), UniProt C3P4F9, EC 1.7.1.13
  7-aminomethyl-7-carbaguanine + 2 NADP(+) = 7-cyano-7-carbaguanine + 2 NADPH + 3 H(+) [RHEA:13409]
  Location: Cytoplasm
  Evidence for the pathway: by sequence model
Member: Queuine tRNA-ribosyltransferase, gene tgt (BAA_4664), UniProt C3P9A4, EC 2.4.2.29
  7-aminomethyl-7-carbaguanine + guanosine(34) in tRNA = 7-aminomethyl-7-carbaguanosine(34) in tRNA + guanine [RHEA:24104]
  Cofactors: Zn(2+)
  Evidence for the pathway: by sequence model

Pathway: tRNA-queuosine biosynthesis (trna modification) in Bacillus anthracis (strain A0248).
